Equation: ethanol + a ubiquinone = a ubiquinol + acetaldehyde
Left side:
- ethanol: CHEBI:16236; formula C2H6O, charge 0; SMILES CCO
- a ubiquinone: POLYMER:9565; formula C9H10O4(C5H8)n, charge (0)(0)n; polymer of CHEBI:16389
Right side:
- a ubiquinol: POLYMER:9566; formula C9H12O4(C5H8)n, charge (0)(0)n; polymer of CHEBI:17976
- acetaldehyde: CHEBI:15343; formula C2H4O, charge 0; SMILES CC=O
Status: approved, chemically balanced.

Enzymes curated in Swiss-Prot (7 proteins, 4 organisms):
- Gluconobacter oxydans (strain 621H) (Gluconobacter suboxydans): adhA (O05542; experimental; PMID:7592433, PMID:8617755, PMID:9878716); adhB (Q47945; experimental; PMID:7592433, PMID:8617755, PMID:9878716)
- Acetobacter aceti: adhA (P18278; by similarity)
- Gluconacetobacter polyoxogenes (Acetobacter polyoxogenes): adhB (P0A388; by similarity); adhA (P28036; by similarity)
- Komagataeibacter europaeus (Gluconacetobacter europaeus): adhB (P0A389; by similarity); adhA (Q44002; by similarity)

Literature: PMID:18838797, PMID:1663645, PMID:18321602, PMID:8617755, PMID:7592433, PMID:9878716

Enzyme classification: EC 1.1.5.5, alcohol dehydrogenase (quinone)
Cross-references: MetaCyc RXN-11039; KEGG R09479
Rhea entry RHEA:26442.
